Developmental delay, leukoencephalopathy, and neurologic decompensation
KEGG disease H02457
Category: Nervous system disease

Developmental delay, leukoencephalopathy, and neurologic decompensation is an autosomal dominant neurodevelopmental syndrome caused by missense mutations in EIF2AK1 and EIF2AK2. They encode members of the eIF-2-alpha kinase family that inhibits protein synthesis in response to physiologic stress conditions.

[Genes]
- (LEMSPAD) EIF2AK1 (eukaryotic translation initiation factor 2 alpha kinase 1)
- (LEUDEN) EIF2AK2 (eukaryotic translation initiation factor 2 alpha kinase 2)

[Pathways]
- Protein processing in endoplasmic reticulum (hsa04141)

[Subgroups]
- Leukoencephalopathy, motor delay, spasticity, and dysarthria (LEMSPAD)
- Leukoencephalopathy, developmental delay, and episodic neurologic regression (LEUDEN)

[Classification]
- Human diseases in ICD-11 classification > 08 Diseases of the nervous system > Multiple sclerosis or other white matter disorders > 8A4Y  Other specified multiple sclerosis or other white matter disorders

[Cross-references]
- ICD-11: 8A4Y
- OMIM: 618878 618877

[References]
- Mao D et al. De novo EIF2AK1 and EIF2AK2 Variants Are Associated with Developmental Delay, Leukoencephalopathy, and Neurologic Decompensation. Am J Hum Genet 106:570-583 (2020) doi:10.1016/j.ajhg.2020.02.016
